# FadP regulon

Organism: Rhodoferax ferrireducens DSM 15236
Source: RegPrecise 3
Regulator type: Transcription factor
Size: 16 genes in 6 operons
Method: comparative genomics reconstruction; positions are relative to the first gene's start codon

Regulated operons:
- fadP-acdH-Rfer_3518-acdB-acdA. Site: TAGCACGATCGTTCTT at -26 (score 5.6). Genes: fadP (Rfer_3520): Predicted transcriptional regulator for fatty acid degradation FadP, TetR family; acdH (Rfer_3519): Acyl-CoA dehydrogenase (EC 1.3.99.3); Rfer_3518: hypothetical protein; acdB (Rfer_3517): Enoyl-CoA hydratase (EC 4.2.1.17) / 3,2-trans-enoyl-CoA isomerase (EC 5.3.3.8) / 3-hydroxyacyl-CoA dehydrogenase (EC 1.1.1.35); acdA (Rfer_3516): 3-ketoacyl-CoA thiolase (EC 2.3.1.16) @ Acetyl-CoA acetyltransferase (EC 2.3.1.9).
- etfD. Site: AAGAACGATCGTTCTA at -85 (score 5.5). Genes: etfD (Rfer_3018): Electron transfer flavoprotein-ubiquinone oxidoreductase (EC 1.5.5.1).
- etfB-etfA-acdH2-Rfer_1960. Site: AAGCACGACCGTACTA at -163 (score 5). Genes: etfB (Rfer_1957): Electron transfer flavoprotein, beta subunit; etfA (Rfer_1958): Electron transfer flavoprotein, alpha subunit; acdH2 (Rfer_1959): Acyl-CoA dehydrogenase (EC 1.3.99.3); Rfer_1960: Dioxygenases related to 2-nitropropane dioxygenase.
- fadB-fadA-acdH3. Site: TCGCACGATCGTTCTA at -40 (score 5.7). Genes: fadB (Rfer_2386): Enoyl-CoA hydratase (EC 4.2.1.17) / Delta(3)-cis-delta(2)-trans-enoyl-CoA isomerase (EC 5.3.3.8) / 3-hydroxyacyl-CoA dehydrogenase (EC 1.1.1.35) / 3-hydroxybutyryl-CoA epimerase (EC 5.1.2.3); fadA (Rfer_2385): 3-ketoacyl-CoA thiolase (EC 2.3.1.16); acdH3 (Rfer_2384): Acyl-CoA dehydrogenase (EC 1.3.99.3).
- Rfer_3608. Site: TAGCACGGTCGTTCTA at -29 (score 5.5). Genes: Rfer_3608: FIG026291: Hypothetical periplasmic protein.
- acdQ-acdP. Site: TCGCACGATCGTGCTA at -144 (score 5.5). Genes: acdQ (Rfer_1646): Acyl-CoA dehydrogenase, long-chain specific, mitochondrial precursor (EC 1.3.99.13); acdP (Rfer_1645): Acyl-CoA dehydrogenase family protein.

Biological process: Fatty acid degradation
Regulator family: TetR
Regulator locus tag: Rfer_3520
Regulog: FadP - Comamonadaceae
